One subsystem of iECB_1328, a genome-scale metabolic model of Escherichia coli B str. REL606: 271 reactions and 7 genes (part 1 of 2).

1. (R)-Propane-1,2-diol transport via diffusion (extracellular to periplasm)
   (R)-Propane-1,2-diol [extracellular space] <=> (R)-Propane-1,2-diol [periplasm]
   Genes: phoE or ompF or ompN or ompC

2. (S)-Propane-1,2-diol transport via diffusion (extracellular to periplasm)
   (S)-Propane-1,2-diol [extracellular space] <=> (S)-Propane-1,2-diol [periplasm]
   Genes: phoE or ompF or ompN or ompC

3. 23cAMP transport via diffusion (extracellular to periplasm)
   2',3'-Cyclic AMP [extracellular space] <=> 2',3'-Cyclic AMP [periplasm]
   Genes: phoE or ompF or ompN or ompC

4. 23cCMP transport via diffusion (extracellular to periplasm)
   2',3'-Cyclic CMP [extracellular space] <=> 2',3'-Cyclic CMP [periplasm]
   Genes: phoE or ompF or ompN or ompC

5. 23cGMP transport via diffusion (extracellular to periplasm)
   2',3'-Cyclic GMP [extracellular space] <=> 2',3'-Cyclic GMP [periplasm]
   Genes: phoE or ompF or ompN or ompC

6. 23cUMP transport via diffusion (extracellular to periplasm)
   2',3'-Cyclic UMP [extracellular space] <=> 2',3'-Cyclic UMP [periplasm]
   Genes: phoE or ompF or ompN or ompC

7. 2,3-diaminopropionate transport via diffusion
   2,3-diaminopropionate [extracellular space] <=> 2,3-diaminopropionate [periplasm]
   Genes: phoE or ompF or ompN or ompC

8. Meso-2,6-Diaminoheptanedioate transport via diffusion (extracellular to periplasm)
   Meso-2,6-Diaminoheptanedioate [extracellular space] <=> Meso-2,6-Diaminoheptanedioate [periplasm]
   Genes: phoE or ompF or ompN or ompC

9. Dihydroxyphenylacetaldehyde transport via diffusion (extracellular to periplasm)
   3,4-Dihydroxyphenylacetaldehyde [extracellular space] <=> 3,4-Dihydroxyphenylacetaldehyde [periplasm]
   Genes: phoE or ompF or ompN or ompC

10. 3AMP transport via diffusion (extracellular to periplasm)
   3 AMP [extracellular space] <=> 3 AMP [periplasm]
   Genes: phoE or ompF or ompN or ompC

11. 3CMP transport via diffusion (extracellular to periplasm)
   3 CMP [extracellular space] <=> 3 CMP [periplasm]
   Genes: phoE or ompF or ompN or ompC

12. 3GMP transport via diffusion (extracellular to periplasm)
   Guanosine 3 phosphate [extracellular space] <=> Guanosine 3 phosphate [periplasm]
   Genes: ompF or ompN or ompC or phoE

13. LalaDgluMdap (tripeptide) transport via diffusion (extracellular to periplasm)
   L-alanine-D-glutamate-meso-2,6-diaminoheptanedioate [extracellular space] <=> L-alanine-D-glutamate-meso-2,6-diaminoheptanedioate [periplasm]
   Genes: phoE or ompF or ompN or ompC

14. 3UMP transport via diffusion (extracellular to periplasm)
   3 UMP [extracellular space] <=> 3 UMP [periplasm]
   Genes: phoE or ompF or ompN or ompC

15. 4-hydroxyphenylacetaldehyde transport via diffusion (extracellular to periplasm)
   4-Hydroxyphenylacetaldehyde [extracellular space] <=> 4-Hydroxyphenylacetaldehyde [periplasm]
   Genes: phoE or ompF or ompN or ompC

16. LalaDgluMdapDala (pentapeptide) transport via diffusion (extracellular to periplasm)
   L-alanine-D-glutamate-meso-2,6-diaminoheptanedioate-D-alanine [extracellular space] <=> L-alanine-D-glutamate-meso-2,6-diaminoheptanedioate-D-alanine [periplasm]
   Genes: phoE or ompF or ompN or ompC

17. 5-Dehydro-D-gluconate transport via diffusion (extracellular to periplasm)
   5-Dehydro-D-gluconate [extracellular space] <=> 5-Dehydro-D-gluconate [periplasm]
   Genes: phoE or ompF or ompC or ompN

18. 3-hydroxypropionate transport via diffusion (extracellular to periplasm)
   3-Hydroxypropanoate [extracellular space] <=> 3-Hydroxypropanoate [periplasm]
   Genes: ompN or ompF or ompC or phoE

19. 5-Methylthio-D-ribose transport via proton diffusion (extracellular to periplasm)
   5-Methylthio-D-ribose [extracellular space] <=> 5-Methylthio-D-ribose [periplasm]
   Genes: ompN or ompF or ompC or phoE

20. 4-aminobutyrate transport via diffusion (extracellular to periplasm)
   4-Aminobutanoate [extracellular space] <=> 4-Aminobutanoate [periplasm]
   Genes: phoE or ompF or ompN or ompC

21. N-acetyl-D-galactosamine 1-phosphate transport via diffusion (extracellular to periplasm)
   N-Acetyl-D-galactosamine 1-phosphate [extracellular space] <=> N-Acetyl-D-galactosamine 1-phosphate [periplasm]
   Genes: phoE or ompF or ompN or ompC

22. N-acetyl-D-galactosamine transport via diffusion (extracellular to periplasm)
   N-Acetyl-D-galactosamine [extracellular space] <=> N-Acetyl-D-galactosamine [periplasm]
   Genes: phoE or ompF or ompN or ompC

23. N-acetyl-D-glucosamine 1-phosphate transport via diffusion (extracellular to periplasm)
   N-Acetyl-D-glucosamine 1-phosphate [extracellular space] <=> N-Acetyl-D-glucosamine 1-phosphate [periplasm]
   Genes: phoE or ompF or ompN or ompC

24. Acetoacetate transport via diffusion (extracellular to periplasm)
   Acetoacetate [extracellular space] <=> Acetoacetate [periplasm]
   Genes: phoE or ompF or ompN or ompC

25. Acetaldehyde transport via diffusion (extracellular to periplasm)
   Acetaldehyde [extracellular space] <=> Acetaldehyde [periplasm]
   Genes: phoE or ompF or ompN or ompC

26. N-Acetyl-D-glucosamine transport via diffusion (extracellular to periplasm)
   N-Acetyl-D-glucosamine [extracellular space] <=> N-Acetyl-D-glucosamine [periplasm]
   Genes: phoE or ompF or ompN or ompC

27. Acetate transport via diffusion (extracellular to periplasm)
   Acetate [extracellular space] <=> Acetate [periplasm]
   Genes: phoE or ompF or ompN or ompC

28. N-acetyl-D-mannosamine transport via diffusion (extracellular to periplasm)
   N-Acetyl-D-mannosamine [extracellular space] <=> N-Acetyl-D-mannosamine [periplasm]
   Genes: phoE or ompF or ompN or ompC

29. Adenine transport via diffusion (extracellular to periplasm)
   Adenine [extracellular space] <=> Adenine [periplasm]
   Genes: phoE or ompF or ompN or ompC

30. N-acetylmuramate transport via diffusion (extracellular to periplasm)
   N-Acetylmuramate [extracellular space] => N-Acetylmuramate [periplasm]
   Genes: phoE or ompF or ompN or ompC

31. O-Acetyl-L-serine transport via diffusion (extracellular to periplasm)
   O-Acetyl-L-serine [extracellular space] <=> O-Acetyl-L-serine [periplasm]
   Genes: ompN or ompC or phoE or ompF

32. D-alanyl-D-alanine (DalaDala) transport via diffusion (extracellular to periplasm)
   D-Alanyl-D-alanine [extracellular space] <=> D-Alanyl-D-alanine [periplasm]
   Genes: phoE or ompF or ompN or ompC

33. Agmatine transport via diffusion (extracellular to periplasm)
   Agmatine [extracellular space] <=> Agmatine [periplasm]
   Genes: phoE or ompF or ompN or ompC

34. L-alanine transport via diffusion (extracellular to periplasm)
   L-Alanine [extracellular space] <=> L-Alanine [periplasm]
   Genes: phoE or ompF or ompN or ompC

35. Alpha-ketoglutarate transport via diffusion (extracellular to periplasm)
   2-Oxoglutarate [extracellular space] <=> 2-Oxoglutarate [periplasm]
   Genes: phoE or ompF or ompN or ompC

36. Allantoin transport via diffusion (extracellular to periplasm)
   Allantoin [extracellular space] <=> Allantoin [periplasm]
   Genes: phoE or ompF or ompN or ompC

37. Allose transport via diffusion (extracellular to periplasm)
   D-Allose [extracellular space] <=> D-Allose [periplasm]
   Genes: phoE or ompF or ompN or ompC

38. AMP transport via diffusion (extracellular to periplasm)
   AMP [extracellular space] <=> AMP [periplasm]
   Genes: ompC or ompF or ompN or phoE

39. Arbutin transport via diffusion (extracellular to periplasm)
   Arbutin [extracellular space] => Arbutin [periplasm]
   Genes: ompC or ompN or phoE or ompF

40. GlcNAc-anhMurNAc transport via diffusion (extracellular to periplasm)
   N-Acetyl-D-glucosamine(anhydrous)N-Acetylmuramic acid [extracellular space] <=> N-Acetyl-D-glucosamine(anhydrous)N-Acetylmuramic acid [periplasm]
   Genes: phoE or ompF or ompN or ompC

41. L-arabinose transport via diffusion (extracellular to periplasm)
   L-Arabinose [extracellular space] <=> L-Arabinose [periplasm]
   Genes: phoE or ompF or ompN or ompC

42. L-arginine transport via diffusion (extracellular to periplasm)
   L-Arginine [extracellular space] <=> L-Arginine [periplasm]
   Genes: phoE or ompF or ompN or ompC

43. L-ascorbate transport via diffusion (extracellular to periplasm)
   L-Ascorbate [extracellular space] <=> L-Ascorbate [periplasm]
   Genes: phoE or ompF or ompN or ompC

44. L-aspartate transport via diffusion (extracellular to periplasm)
   L-Aspartate [extracellular space] <=> L-Aspartate [periplasm]
   Genes: phoE or ompF or ompN or ompC

45. L-asparagine transport via diffusion (extracellular to periplasm)
   L-Asparagine [extracellular space] <=> L-Asparagine [periplasm]
   Genes: phoE or ompF or ompN or ompC

46. Arsenite transport via diffusion (extracellular to periplasm)
   Arsenite [extracellular space] <=> Arsenite [periplasm]
   Genes: phoE or ompF or ompN or ompC

47. Beta-alanine transport via diffusion (extracellular to periplasm)
   Beta-Alanine [extracellular space] <=> Beta-Alanine [periplasm]
   Genes: phoE or ompF or ompN or ompC

48. Biotin transport via diffusion (extracellular to periplasm)
   Biotin [extracellular space] <=> Biotin [periplasm]
   Genes: ompC or ompN or phoE or ompF

49. Cadmium (Cd+2) transport via diffusion (extracellular to periplasm)
   Cadmium [extracellular space] <=> Cadmium [periplasm]
   Genes: phoE or ompF or ompN or ompC

50. Butanesulfonate transport via diffusion (extracellular to periplasm)
   Butanesulfonate [extracellular space] <=> Butanesulfonate [periplasm]
   Genes: phoE or ompF or ompN or ompC

51. Butyrate transport via diffusion (extracellular to periplasm)
   Butyrate (n-C4:0) [extracellular space] <=> Butyrate (n-C4:0) [periplasm]
   Genes: phoE or ompF or ompN or ompC

52. Calcium (Ca+2) transport via diffusion (extracellular to periplasm), EC 3.6.3.8
   Calcium [extracellular space] <=> Calcium [periplasm]
   Genes: phoE or ompF or ompN or ompC

53. L-Cysteinylglycine transport via diffusion (extracellular to periplasm)
   Cys Gly [extracellular space] <=> Cys Gly [periplasm]
   Genes: phoE or ompF or ompN or ompC

54. Choline transport via diffusion (extracellular to periplasm)
   Choline [extracellular space] <=> Choline [periplasm]
   Genes: phoE or ompF or ompN or ompC

55. CMP transport via diffusion (extracellular to periplasm)
   CMP [extracellular space] <=> CMP [periplasm]
   Genes: phoE or ompF or ompN or ompC

56. Chloramphenicol transport via diffusion (extracellular to periplasm)
   Chloramphenicol [extracellular space] <=> Chloramphenicol [periplasm]
   Genes: ompN or ompC or ompF or phoE

57. CO2 transport via diffusion (extracellular to periplasm)
   CO2 [extracellular space] <=> CO2 [periplasm]
   Genes: phoE or ompF or ompN or ompC

58. Chitobiose transport via diffusion (extracellular to periplasm)
   N,N'-diacetylchitobiose [extracellular space] <=> N,N'-diacetylchitobiose [periplasm]
   Genes: ompC or ompF or ompN or phoE

59. Cobalt (Co+2) transport via diffusion (extracellular to periplasm)
   Co2+ [extracellular space] <=> Co2+ [periplasm]
   Genes: phoE or ompF or ompN or ompC

60. Citrate transport via diffusion (extracellular to periplasm)
   Citrate [extracellular space] <=> Citrate [periplasm]
   Genes: phoE or ompF or ompN or ompC

61. D-carnitine transport via diffusion (extracellular to periplasm)
   D-Carnitine [extracellular space] <=> D-Carnitine [periplasm]
   Genes: ompN or ompC or ompF or phoE

62. Chloride (Cl-1) transport via diffusion (extracellular to periplasm)
   Chloride [extracellular space] <=> Chloride [periplasm]
   Genes: phoE or ompF or ompN or ompC

63. Copper (Cu+1) transport via diffusion (extracellular to periplasm)
   Cu+ [extracellular space] <=> Cu+ [periplasm]
   Genes: phoE or ompF or ompN or ompC

64. Cyanide transport via diffusion (extracellular to periplasm)
   Hydrogen cyanide [extracellular space] <=> Hydrogen cyanide [periplasm]
   Genes: phoE or ompF or ompN or ompC

65. L-carnitine transport via diffusion (extracellular to periplasm)
   L-Carnitine [extracellular space] <=> L-Carnitine [periplasm]
   Genes: phoE or ompF or ompN or ompC

66. Cyanate transport via diffusion (extracellular to periplasm)
   Cyanate [extracellular space] <=> Cyanate [periplasm]
   Genes: phoE or ompF or ompN or ompC

67. Cytosine transport via diffusion (extracellular to periplasm)
   Cytosine [extracellular space] <=> Cytosine [periplasm]
   Genes: phoE or ompF or ompN or ompC

68. D-cysteine transport via diffusion (extracellular to periplasm)
   D-Cysteine [extracellular space] <=> D-Cysteine [periplasm]
   Genes: phoE or ompF or ompN or ompC

69. L-cysteine transport via diffusion (extracellular to periplasm)
   L-Cysteine [extracellular space] <=> L-Cysteine [periplasm]
   Genes: phoE or ompF or ompN or ompC

70. Copper (Cu+2) transport via diffusion (extracellular to periplasm)
   Copper [extracellular space] <=> Copper [periplasm]
   Genes: ompC or phoE or ompF or ompN

71. Cytidine transport via diffusion (extracellular to periplasm)
   Cytidine [extracellular space] <=> Cytidine [periplasm]
   Genes: phoE or ompF or ompN or ompC

72. D-lactate transport via diffusion (extracellular to periplasm)
   D-Lactate [extracellular space] <=> D-Lactate [periplasm]
   Genes: phoE or ompF or ompN or ompC

73. Dimethyl sulfoxide transport via diffusion (extracellular to periplasm)
   Dimethyl sulfoxide [extracellular space] <=> Dimethyl sulfoxide [periplasm]
   Genes: phoE or ompF or ompN or ompC

74. Dimethyl sulfide transport via diffusion (extracellular to periplasm)
   Dimethyl sulfide [extracellular space] <=> Dimethyl sulfide [periplasm]
   Genes: phoE or ompF or ompN or ompC

75. Decanoate transport via diffusion (extracellular to periplasm)
   Decanoate (n-C10:0) [extracellular space] <=> Decanoate (n-C10:0) [periplasm]
   Genes: phoE or ompF or ompN or ompC

76. Dopamine transport via diffusion (extracellular to periplasm)
   Dopamine [extracellular space] <=> Dopamine [periplasm]
   Genes: phoE or ompF or ompN or ompC

77. DCMP transport via diffusion (extracellular to periplasm)
   DCMP [extracellular space] <=> DCMP [periplasm]
   Genes: phoE or ompF or ompN or ompC

78. Doxorubicin transport via diffusion (extracellular to periplasm)
   Doxorubicin [extracellular space] <=> Doxorubicin [periplasm]
   Genes: ompN or ompC or ompF or phoE

79. D-Alanine transport via diffusion (extracellular to periplasm)
   D-Alanine [extracellular space] <=> D-Alanine [periplasm]
   Genes: phoE or ompF or ompN or ompC

80. DAMP transport via diffusion (extracellular to periplasm)
   DAMP [extracellular space] <=> DAMP [periplasm]
   Genes: phoE or ompF or ompN or ompC

81. 1,5-Diaminopentane transport via diffusion (extracellular to periplasm)
   1,5-Diaminopentane [extracellular space] <=> 1,5-Diaminopentane [periplasm]
   Genes: phoE or ompF or ompN or ompC

82. D-serine transport via diffusion (extracellular to periplasm)
   D-Serine [extracellular space] <=> D-Serine [periplasm]
   Genes: phoE or ompF or ompN or ompC

83. DTMP transport via diffusion (extracellular to periplasm)
   DTMP [extracellular space] <=> DTMP [periplasm]
   Genes: phoE or ompF or ompN or ompC

84. DUMP transport via diffusion (extracellular to periplasm)
   DUMP [extracellular space] <=> DUMP [periplasm]
   Genes: phoE or ompF or ompN or ompC

85. 2-dehydro-3-deoxy-D-gluconate transport via diffusion (extracellular to periplasm)
   2-Dehydro-3-deoxy-D-gluconate [extracellular space] <=> 2-Dehydro-3-deoxy-D-gluconate [periplasm]
   Genes: ompF or ompN or ompC or phoE

86. DGMP transport via diffusion (extracellular to periplasm)
   DGMP [extracellular space] <=> DGMP [periplasm]
   Genes: phoE or ompF or ompN or ompC

87. Ethanolamine transport via diffusion (extracellular)
   Ethanolamine [extracellular space] <=> Ethanolamine [periplasm]
   Genes: phoE or ompF or ompN or ompC

88. Ethanesulfonate transport via diffusion (extracellular to periplasm)
   Ethanesulfonate [extracellular space] <=> Ethanesulfonate [periplasm]
   Genes: phoE or ompF or ompN or ompC

89. Ethanol transport via diffusion (extracellular to periplasm)
   Ethanol [extracellular space] <=> Ethanol [periplasm]
   Genes: phoE or ompF or ompN or ompC

90. Deoxyguanosine transport via diffusion (extracellular to periplasm)
   Deoxyguanosine [extracellular space] <=> Deoxyguanosine [periplasm]
   Genes: phoE or ompF or ompN or ompC

91. Fructose 6-phosphate transport via diffusion (extracellular to periplasm)
   D-Fructose 6-phosphate [extracellular space] <=> D-Fructose 6-phosphate [periplasm]
   Genes: phoE or ompF or ompN or ompC

92. Formaldehyde transport via diffusion (extracellular to periplasm)
   Formaldehyde [extracellular space] <=> Formaldehyde [periplasm]
   Genes: phoE or ompF or ompN or ompC

93. Iron (II) transport via diffusion (extracellular to periplasm)
   Fe2+ [extracellular space] <=> Fe2+ [periplasm]
   Genes: phoE or ompF or ompN or ompC

94. Dihydroxyacetone transport via diffusion (extracellular to periplasm)
   Dihydroxyacetone [extracellular space] <=> Dihydroxyacetone [periplasm]
   Genes: phoE or ompF or ompN or ompC

95. Iron (III) transport via diffusion (extracellular to periplasm)
   Iron (Fe3+) [extracellular space] <=> Iron (Fe3+) [periplasm]
   Genes: phoE or ompF or ompN or ompC

96. Fumarate transport via diffusion (extracellular to periplasm)
   Fumarate [extracellular space] <=> Fumarate [periplasm]
   Genes: phoE or ompF or ompN or ompC

97. Fusidic acid transport via diffusion (extracellular to periplasm)
   Fusidic acid [extracellular space] <=> Fusidic acid [periplasm]
   Genes: ompN or ompC or ompF or phoE

98. D-glucose 1-phosphate transport via diffusion
   D-Glucose 1-phosphate [extracellular space] <=> D-Glucose 1-phosphate [periplasm]
   Genes: phoE or ompF or ompN or ompC

99. Formate transport via diffusion (extracellular to periplasm)
   Formate [extracellular space] <=> Formate [periplasm]
   Genes: phoE or ompF or ompN or ompC

100. Fructoselysine transporter via diffusion (extracellular)
   Fructoselysine [extracellular space] <=> Fructoselysine [periplasm]
   Genes: phoE or ompF or ompN or ompC

101. D-fructuronate transport via diffusion (extracellular)
   D-Fructuronate [extracellular space] <=> D-Fructuronate [periplasm]
   Genes: phoE or ompF or ompN or ompC

102. Glycero-3-phosphocholine transport via diffusion (extracellular to periplasm)
   Sn-Glycero-3-phosphocholine [extracellular space] <=> Sn-Glycero-3-phosphocholine [periplasm]
   Genes: phoE or ompF or ompN or ompC

103. D-fructose transport via diffusion (extracellular to periplasm)
   D-Fructose [extracellular space] <=> D-Fructose [periplasm]
   Genes: phoE or ompF or ompN or ompC

104. L-fucose transport via diffusion (extracellular to periplasm)
   L-Fucose [extracellular space] <=> L-Fucose [periplasm]
   Genes: phoE or ompF or ompN or ompC

105. Glycero-3-phosphoethanolamine transport via diffusion (extracellular to periplasm)
   Sn-Glycero-3-phosphoethanolamine [extracellular space] <=> Sn-Glycero-3-phosphoethanolamine [periplasm]
   Genes: ompF or ompN or ompC or phoE

106. Glycerophoglycerol transport via diffusion (extracellular to periplasm)
   Glycerophosphoglycerol [extracellular space] <=> Glycerophosphoglycerol [periplasm]
   Genes: phoE or ompF or ompN or ompC

107. Glycero-3-phospho-1-inositol transport via diffusion (extracellular to periplasm)
   Sn-Glycero-3-phospho-1-inositol [extracellular space] <=> Sn-Glycero-3-phospho-1-inositol [periplasm]
   Genes: phoE or ompF or ompN or ompC

108. Glycerophosphserine transport via diffusion (extracellular to periplasm)
   Glycerophosphoserine [extracellular space] <=> Glycerophosphoserine [periplasm]
   Genes: phoE or ompF or ompN or ompC

109. Galactitol transport via diffusion (extracellular to periplasm)
   Galactitol [extracellular space] <=> Galactitol [periplasm]
   Genes: phoE or ompF or ompN or ompC

110. D-galacturonate transport via diffusion (extracellular to periplasm)
   D-Galacturonate [extracellular space] <=> D-Galacturonate [periplasm]
   Genes: phoE or ompF or ompN or ompC

111. D-galactose transport via diffusion (extracellular to periplasm)
   D-Galactose [extracellular space] <=> D-Galactose [periplasm]
   Genes: phoE or ompF or ompN or ompC

112. Glucose 6-phosphate transport via diffusion (extracellular to periplasm)
   D-Glucose 6-phosphate [extracellular space] <=> D-Glucose 6-phosphate [periplasm]
   Genes: phoE or ompF or ompN or ompC

113. D-galactose 1-phosphate transport via diffusion (extracellular to periplasm)
   Alpha-D-Galactose 1-phosphate [extracellular space] <=> Alpha-D-Galactose 1-phosphate [periplasm]
   Genes: phoE or ompF or ompN or ompC

114. Beta D-galactose transport via diffusion (extracellular to periplasm)
   Beta D-Galactose [extracellular space] <=> Beta D-Galactose [periplasm]
   Genes: phoE or ompF or ompN or ompC

115. D-glucosamine 6-phosphate transport via diffusion (extracellular to periplasm)
   D-Glucosamine 6-phosphate [extracellular space] <=> D-Glucosamine 6-phosphate [periplasm]
   Genes: phoE or ompF or ompN or ompC

116. D-glucosamine transport via diffusion (extracellular to periplasm)
   D-Glucosamine [extracellular space] <=> D-Glucosamine [periplasm]
   Genes: phoE or ompF or ompN or ompC

117. L-galactonate transport via diffusion (extracellular to periplasm)
   L-Galactonate [extracellular space] <=> L-Galactonate [periplasm]
   Genes: ompC or ompN or ompF or phoE

118. D-galactonate transport via diffusion (extracellular to periplasm)
   D-Galactonate [extracellular space] <=> D-Galactonate [periplasm]
   Genes: phoE or ompF or ompN or ompC

119. Gamma-butyrobetaine transport via diffusion (extracellular to periplasm)
   Gamma-butyrobetaine [extracellular space] <=> Gamma-butyrobetaine [periplasm]
   Genes: phoE or ompF or ompN or ompC

120. D-galactarte transport via diffusion (extracellular to periplasm)
   D-Galactarate [extracellular space] <=> D-Galactarate [periplasm]
   Genes: phoE or ompF or ompN or ompC

121. Glucose transport via diffusion (extracellular to periplasm)
   D-Glucose [extracellular space] <=> D-Glucose [periplasm]
   Genes: phoE or ompF or ompN or ompC

122. GDP transport via diffusion (extracellular to periplasm)
   GDP [extracellular space] <=> GDP [periplasm]
   Genes: ompN or ompC or ompF or phoE

123. L-glutamine transport via diffusion (extracellular to periplasm)
   L-Glutamine [extracellular space] <=> L-Glutamine [periplasm]
   Genes: phoE or ompF or ompN or ompC

124. D-gluconate transport via diffusion (extracellular to periplasm)
   D-Gluconate [extracellular space] <=> D-Gluconate [periplasm]
   Genes: phoE or ompF or ompN or ompC

125. D-glucarate transport via diffusion (extracellular to periplasm)
   D-Glucarate [extracellular space] <=> D-Glucarate [periplasm]
   Genes: phoE or ompF or ompN or ompC

126. L-glutamate transport via diffusion (extracellular to periplasm)
   L-Glutamate [extracellular space] <=> L-Glutamate [periplasm]
   Genes: phoE or ompF or ompN or ompC

127. D-glucuronate 1-phosphate transport via diffusion (extracellular to periplasm)
   D-Glucuronate 1-phosphate [extracellular space] <=> D-Glucuronate 1-phosphate [periplasm]
   Genes: phoE or ompF or ompN or ompC

128. D-glucuronat transport via diffusion (extracellular to periplasm)
   D-Glucuronate [extracellular space] <=> D-Glucuronate [periplasm]
   Genes: phoE or ompF or ompN or ompC

129. Glyceraldehyde transport via diffusion (extracellular to periplasm)
   D-Glyceraldehyde [extracellular space] <=> D-Glyceraldehyde [periplasm]
   Genes: phoE or ompF or ompN or ompC

130. Glycine betaine transport via diffusion (extracellular to periplasm)
   Glycine betaine [extracellular space] <=> Glycine betaine [periplasm]
   Genes: phoE or ompF or ompN or ompC

131. Glycine transport via diffusion (extracellular to periplasm)
   Glycine [extracellular space] <=> Glycine [periplasm]
   Genes: phoE or ompF or ompN or ompC

132. Glycerol-2-phosphate transport via diffusion (extracellular to periplasm)
   Glycerol 2-phosphate [extracellular space] <=> Glycerol 2-phosphate [periplasm]
   Genes: ompC or phoE or ompF or ompN

133. Glycerol-3-phosphate transport via diffusion (extracellular to periplasm)
   Glycerol 3-phosphate [extracellular space] <=> Glycerol 3-phosphate [periplasm]
   Genes: phoE or ompF or ompN or ompC

Subsystem: Transport, Outer Membrane Porin